NCOA3: innate immunity interactions
Curated in InnateDB. Organism: Homo sapiens.

- VDR physically associates with NCOA3 (physical association). pull down, PMID 9267036